mir107 (ZFIN:ZDB-MIRNAG-090929-113)
GO-CAM causal activity model. Organism: Danio rerio.

Annotated activities:
- dre-mir-107 acts causally upstream of or within regulation of neurogenesis [mutant phenotype: PMID 25662174]
- dre-mir-107 acts causally upstream of or within regulation of miRNA processing [direct assay: PMID 25662174]